Malonyl-CoA biosynthesis in Bacillus anthracis (strain CDC 684 / NRRL 3495)

Class: Lipid metabolism

Sub-pathway: malonyl-CoA from acetyl-CoA
Step 1 of 1: Acetyl-coenzyme A carboxylase carboxyl transferase subunit alpha, gene accA (BAMEG_4876), UniProt C3L8X9, EC 2.1.3.15
  N(6)-carboxybiotinyl-L-lysyl-[protein] + acetyl-CoA = N(6)-biotinyl-L-lysyl-[protein] + malonyl-CoA [RHEA:54728]
  Location: Cytoplasm
  Evidence for the pathway: by sequence model
Step 1 of 1: Acetyl-coenzyme A carboxylase carboxyl transferase subunit beta, gene accD (BAMEG_4877), UniProt C3L8Y0, EC 2.1.3.15
  N(6)-carboxybiotinyl-L-lysyl-[protein] + acetyl-CoA = N(6)-biotinyl-L-lysyl-[protein] + malonyl-CoA [RHEA:54728]
  Cofactors: Zn(2+)
  Location: Cytoplasm
  Evidence for the pathway: by sequence model
